Organism: Homo sapiens
Source: miRTarBase
Content: experimentally tested microRNA to target interactions; genes are those of the organism named

Weak evidence from HITS-CLIP, PMID 19536157 (10):
- EHHADH (enoyl-CoA hydratase and 3-hydroxyacyl CoA dehydrogenase)
- NDUFV3 (NADH:ubiquinone oxidoreductase subunit V3)
- B4GALNT3 (beta-1,4-N-acetyl-galactosaminyltransferase 3)
- SCAMP2 (secretory carrier membrane protein 2)
- TRAF2 (TNF receptor associated factor 2)
- PPP3CC (protein phosphatase 3 catalytic subunit gamma)
- BSDC1 (BSD domain containing 1)
- RPS9 (ribosomal protein S9)
- INKA2 (inka box actin regulator 2)
- ATP6V1A (ATPase H+ transporting V1 subunit A)

Weak evidence from HITS-CLIP, PMID 23313552 (2):
- ANGEL1 (angel homolog 1)
- RAB30 (RAB30, member RAS oncogene family)

Weak evidence from HITS-CLIP, PMID 23824327 (5):
KALRN, LENG9, NAA15, SLX4, SPINT3

Weak evidence from HITS-CLIP, PMID 27418678 (1):
- ZC3H12D (zinc finger CCCH-type containing 12D)

Weak evidence from HITS-CLIP, PMID 28735896 (1):
- TMEM132B (transmembrane protein 132B)

Weak evidence from PAR-CLIP, PMID 20371350 (3):
ARL6IP1 SLC47A1 VWA5A

Weak evidence from PAR-CLIP, PMID 21572407 (2):
- GTPBP2 (GTP binding protein 2)
- SLC24A4 (solute carrier family 24 member 4)

Weak evidence from PAR-CLIP, PMID 22012620 (3):
- C6orf47 (chromosome 6 open reading frame 47)
- SLC12A7 (solute carrier family 12 member 7)
- WASF3 (WASP family member 3)

Weak evidence from PAR-CLIP, PMID 22291592 (1):
ZNF607

Weak evidence from PAR-CLIP, PMID 23446348 (4):
- KCNK6 (potassium two pore domain channel subfamily K member 6)
- H2AC11 (H2A clustered histone 11)
- MINDY2 (MINDY lysine 48 deubiquitinase 2)
- UNK (unk zinc finger)

Weak evidence from PAR-CLIP, PMID 23592263 (4):
ARHGEF2, COPS7B, IVNS1ABP, ORMDL1

Weak evidence from PAR-CLIP, PMID 26701625 (2):
TOR2A, ZBTB46

Weak evidence from PAR-CLIP, PMID 27292025 (2):
- TAPBP (TAP binding protein)
- FAM193B (family with sequence similarity 193 member B)

microRNA: hsa-miR-6851-3p
